Relations of Homo sapiens PLIN2 in PhosphoSitePlus, through Pathway Commons

PLIN2 has its phosphorylation controlled by CHEK2 [PMID 34077757].